(GlcNAc)5 (Man)3
KEGG glycan G11763

Properties
Mass: 1520.4
Composition: (GlcNAc)5 (Man)3

Cross-references
GlyTouCan: G03177HU
JCGGDB: JCGG-STR015693

References
Kimura M et al. Occurrence of GalNAcbeta1-4GlcNAc unit in N-glycan of royal jelly glycoprotein. Biosci Biotechnol Biochem 66:1985-9 (2002) PMID:12400705
